Pathway figure: Convergence of miR-21 target genes and the apoptosis pathway
Paper: Apoptosis and the target genes of microRNA-21. Lindsey E. Becker Buscaglia, et al. Chin J Cancer. 2011 Jun;30(6):371-380. PMC3319771, F2
Automatic matches of the figure's words to Homo sapiens gene names (unchecked): TNF, FAS, DAP3, TRADD, FADD, TP63, APAF1, PTEN, PELI1, BAX, PPARA, ANP32A, SPRY1, SPRY2, BID, BAD, MSH2, MSH6, TGFBR2

Caption: miR-21 targets are shown in green. A, the intrinsic apoptosis pathway. Signals within the cell induce Bax, a BH123 domain containing protein, to permeabilize the mitochondrial membrane, allowing the release of cytochrome C. Cytochrome C binds and activates Apaf1, which in turn activates the initiator Caspase 9 by cleavage and formation of the apoptosome (not shown). This allows cleavage and activation of the effector caspases 3, 6, and 7, leading to apoptosis. TAp63 acts in a compensatory role in p53-deficient cells to activate Pro-apoptotic genes in response to DNA damage. Fak is a scaffolding protein that activates the PI3K/Akt pathway to avoid apoptosis. Inhibition of this by Pten allows for anoikis. Spy1 expression is associated with the inhibition of DNA damage signal cascades that initiate apoptosis. hMsh2 is a member of the mismatch repair complex that can signal within the DNA damage-induced apoptosis pathway. High levels of TGFBR2 stimulate apoptosis, potentially through stimulation of the Mapk pathway. B, the extrinsic apoptosis pathway. Death ligands such as TNF or FasL bind their cell surface receptors, causing them to tri- or oligomerize, causing recruitment of the adaptor proteins Fadd or Tradd, leading to the formation of the death inducing signaling complex (DISC, not shown) comprised of the intiator caspases 8, 10, or 2. These can then activate the effector caspases 3, 6, and 7, causing apoptosis. These death ligands can also signal the mitochondrial apoptotic pathway by activating BH3 domain containing proteins such as Bid and Bad, which inhibit the anti-apoptotic protein Bcl2. Bcl2 then releases BH123 domain containing proteins such as Bax, allowing release of cytochrome C, formation of the apoptosome by Apaf1, and induction of the Caspase cascade through the initiator Caspase 9. TAp63 induces apoptosis by activating signaling via death receptors and mitochondria. Pten inhibits TNF activation of NF-κB, which in this context would ordinarily activate transcription of anti-apoptotic genes. Ligands specific to PPARα induce apoptosis through up-regulation of PP2A, which positively affects Bad levels. FasL is an apoptosis inhibitor that signals through Fas, a death receptor. Anp32A is a tumor suppressor that regulates apoptosis through activation of Caspase activity. Pellino-1 is involved in activating NF-κB which prevents apoptosis during the proliferation phase of hepatocytes after hepatectomy. Pdcd4 is involved in TLR4 signaling and signals apoptosis through IL-6 and NF-κB.
